Curated chemical-gene interactions, Comparative Toxicogenomics Database
Organism: Mus musculus

Interactions in context:
- the compound promotes the reaction [[IL4 protein co-treated with IL13 protein] results in increased expression of CLEC10A mRNA] (PMID 37967808)
- the compound promotes the reaction [[IL4 protein co-treated with IL13 protein] results in increased expression of MRC1 mRNA] (PMID 37967808)
- the compound promotes the reaction [[IL4 protein co-treated with IL13 protein] results in increased phosphorylation of STAT6 protein] (PMID 37967808)
- the compound inhibits the reaction [Lipopolysaccharides results in increased expression of IL1B mRNA] (PMID 37967808)
- the compound inhibits the reaction [Lipopolysaccharides results in increased expression of IL6 mRNA] (PMID 37967808)
- the compound inhibits the reaction [Lipopolysaccharides results in increased expression of NOS2 mRNA] (PMID 37967808)
- the compound inhibits the reaction [Lipopolysaccharides results in increased expression of TNF mRNA] (PMID 37967808)

Effects on cell and tissue processes:
- the compound inhibits the reaction [Lipopolysaccharides results in increased macrophage activation], in RAW 264.7 Cells (PMID 37967808)
- [the compound inhibits the reaction [Lipopolysaccharides results in increased macrophage activation]] which results in decreased expression of CD86 protein, in RAW 264.7 Cells (PMID 37967808)
- the compound inhibits the reaction [[Lipopolysaccharides results in increased macrophage activation] which results in increased expression of IL1B mRNA], in RAW 264.7 Cells (PMID 37967808)
- the compound inhibits the reaction [[Lipopolysaccharides results in increased macrophage activation] which results in increased expression of IL6 mRNA], in RAW 264.7 Cells (PMID 37967808)
- [the compound inhibits the reaction [Lipopolysaccharides results in increased macrophage activation]] which results in increased expression of MRC1 protein, in RAW 264.7 Cells (PMID 37967808)
- the compound inhibits the reaction [[Lipopolysaccharides results in increased macrophage activation] which results in increased expression of NOS2 mRNA], in RAW 264.7 Cells (PMID 37967808)
- the compound inhibits the reaction [[Lipopolysaccharides results in increased macrophage activation] which results in increased expression of TNF mRNA], in RAW 264.7 Cells (PMID 37967808)
- the compound promotes the reaction [[[IL4 protein co-treated with IL13 protein] results in increased macrophage activation] which results in increased expression of CLEC10A mRNA], in RAW 264.7 Cells (PMID 37967808)
- the compound promotes the reaction [[[IL4 protein co-treated with IL13 protein] results in increased macrophage activation] which results in increased expression of MRC1 mRNA], in RAW 264.7 Cells (PMID 37967808)
- the compound promotes the reaction [[[IL4 protein co-treated with IL13 protein] results in increased macrophage activation] which results in increased expression of MRC1 protein], in RAW 264.7 Cells (PMID 37967808)
- the compound promotes the reaction [[[IL4 protein co-treated with IL13 protein] results in increased macrophage activation] which results in increased phosphorylation of STAT6 protein], in RAW 264.7 Cells (PMID 37967808)

Compound: carveol (MeSH C075856)
